4-hydroxyphenyl-beta-hydroxypropionyl-coa (cpd16656) in ModelSEED biochemistry

formula C30H41N7O19P3S, charge -3, mass 928.0

Formed in:
- H2O + H+ + 4-Coumaroyl-CoA <=> 4-hydroxyphenyl-beta-hydroxypropionyl-coa (rxn12247)
Consumed in:
- 4-hydroxyphenyl-beta-hydroxypropionyl-coa <=> Acetyl-CoA + H+ + p-Hydroxybenzaldehyde (rxn12248)